RCAN1 (regulator of calcineurin 1)
Signalling relations curated in SPIKE. Organism: Homo sapiens.

Upstream: GSK3B activates (+) RCAN1 by phosphorylation [Vega 2002, PMID 12063245] [Genesca 2003, PMID 12809556]
Upstream: MAPK7 inhibits (-) RCAN1 by phosphorylation. phosphorylated MCIP1 dissociates from calcineurin and binds with 14-3-3, thereby relieving its inhibitory effect on calcineurin activity [Abbasi 2006, PMID 16415348]
Upstream: GSK3B inhibits (-) RCAN1 by phosphorylation [Abbasi 2006, PMID 16415348]
Upstream: MAP3K14 activates (+) RCAN1 by phosphorylation [Lee 2008, PMID 18056702]
Downstream: RCAN1 inhibits (-) PPP3 (Calcineurin) by physical interaction, acting on PPP3CA [Vega 2002, PMID 12063245]
Downstream: RCAN1 inhibits (-) PPP3CA by physical interaction [Vega 2002, PMID 12063245]
Interacts with: PRKACB [PMID 19755121]